Rosskastanien extract
KEGG drug D08738
Also called: Yochimin N (TN)

Properties
  Source: Aesculus hippocastanum
  Component: Escin

Efficacy
  Anti-inflammatory, Blood circulation promotor, Hemorrhoid agent

Classification
  Anatomical Therapeutic Chemical (ATC) classification > C CARDIOVASCULAR SYSTEM > C05 VASOPROTECTIVES > C05C CAPILLARY STABILIZING AGENTS > C05CX Other capillary stabilizing agents > C05CX03 Hippocastani semen
  Classification of Japanese OTC drugs > Agents for  urogenital organs and anus > 30 Hemorrhoid drugs for external use
  Classification of Japanese OTC drugs > Agents for integumentary system > 57 Analgesic, antipruritic, astringent, and anti-inflammatory remedies (incl. gel patches)
  Risk category of Japanese OTC drugs > Drugs requiring guidance > New approved switch OTC drugs > Rosskastanien extract
  Risk category of Japanese OTC drugs > Second-class OTC drugs > Crude drugs > Rosskastanien
  Risk category of Japanese OTC drugs > Third-class OTC drugs > Crude drugs > Rosskastanien
  Crude drugs > Dicot plants: rosids > Sapindaceae (soapberry family)
  Rx-to-OTC switch list in Japan [br08314.html]

Comment
  Sapindaceae (soapberry family) Aesculus hippocastanum seed
  ATC code: C05CX03

Cross-references
  PubChem: 96025421
